Pathway figure: Ras-MapK pathway
Paper: PTHrP Gene Expression in Cancer: Do All Paths Lead to Ets?. Virgile Richard, et al. Crit Rev Eukaryot Gene Expr. ;15(2):115-132. PMC2832739, FIGURE 2

Caption: The Ras-MapK pathway. The figure illustrates the key signaling molecules involved in transduction of signals from the plasma membrane to the nucleus for the three arms of the Ras-MapK pathway. All of the pathways appear to converge on the Ets proteins that interact with the PTHrP-P3 core promoter. Abbreviations not defined in the text: RTK, receptor tyrosine kinase; ER endoplasmic reticulum; ASK1, apoptosis signal-regulating kinase; Cdc, cell division cycle; RAF, ras-associated factor; MEK, MapK ERK Kinase; MKK, Map kinase kinase; PI3K, phosphatidylinositol 3-kinase.
